EC 2.1.1.8, histamine N-methyltransferase (SABIO-RK enzyme)
Other names: S-adenosyl-L-methionine:histamine N-tele-methyltransferase; histamine 1-methyltransferase; histamine methyltransferase; histamine-methylating enzyme; imidazolemethyltransferase; S-adenosylmethionine-histamine N-methyltransferase
Class: Transferases > Transferring one-carbon groups > Methyltransferases

Reactions measured:
- S-Adenosyl-L-methionine + Histamine <-> S-Adenosyl-L-homocysteine + N-Methylhistamine